D-Ribose 2,5-bisphosphate
KEGG compound C20986

## Properties
  Formula: C5H12O11P2
  Exact mass: 309.9855
  Mol weight: 310.09

## Reactions
  alpha-D-Ribose 1,2-cyclic phosphate 5-phosphate + H2O <=> D-Ribose 2,5-bisphosphate (R10972, EC 3.1.4.57)
  D-Ribose 2,5-bisphosphate + H2O <=> D-Ribose 5-phosphate + Orthophosphate (R10973, EC 3.1.4.57)

## Pathways
  Phosphonate and phosphinate metabolism (map00440)

## Cross-references
  PubChem: 254741445
